Enzyme: carboxylic acid---CoA ligase (GDP-forming)
EC 6.2.1.10
Class: Ligases > Forming carbon-sulfur bonds > Acid-thiol ligases
Systematic name: carboxylic acid:CoA ligase (GDP-forming)
Also called: acyl-CoA synthetase (GDP-forming); acyl coenzyme A synthetase (guanosine diphosphate forming)

[Reaction]
- GTP + a carboxylate + CoA = GDP + phosphate + acyl-CoA

[Reactions in KEGG]
- GTP + Carboxylate + CoA <=> GDP + Orthophosphate + Acyl-CoA (R00394)

[Substrates]
- GTP; carboxylate; CoA

[Products]
- GDP; phosphate; acyl-CoA

[History]
- EC 6.2.1.10 created 1972, modified 2011

[References]
- ROSSI CR and GIBSON DM. ACTIVATION OF FATTY ACIDS BY A GUANOSINE TRIPHOSPHATE-SPECIFIC THIOKINASE FROM LIVER MITOCHONDRIA. J Biol Chem 239:1694-9 (1964) PMID:14213337
